Abca1 (MGI:MGI:99607)
Organism: Mus musculus
Type: Gene Ontology causal activity model

Annotated activities:
- Abca1 has cholesterol transfer activity [PMID 15520449]
- Abca1 has cholesterol transfer activity; occurs in peritoneal macrophage [PMID 15520449]
- Abca1 acts causally upstream of or within cholesterol efflux (occurs in femur; occurs in macrophage) [PMID 17148552]
- Abca1 acts causally upstream of or within phagocytosis, engulfment (occurs in macrophage) [PMID 10878804]
- Abca1 acts causally upstream of or within peptide secretion [PMID 15269218]
- Abca1 acts causally upstream of or within phospholipid translocation (occurs in enucleate erythrocyte; occurs in blood) [PMID 10878804]
- Abca1 acts causally upstream of or within cholesterol efflux [PMID 15520449]
- Abca1 acts causally upstream of or within phospholipid efflux [PMID 15520449]
- Abca1 acts causally upstream of or within cholesterol metabolic process [PMID 11559713]
- Abca1 acts causally upstream of or within lipoprotein metabolic process [PMID 15269218]
- Abca1 acts causally upstream of or within protein lipidation [PMID 16204232]
- Abca1 acts causally upstream of or within lipoprotein biosynthetic process [PMID 12859204]
- Abca1 acts causally upstream of or within cholesterol efflux (occurs in peritoneal macrophage) [PMID 15520449]
- Abca1 acts causally upstream of or within phospholipid efflux (occurs in peritoneal macrophage) [PMID 15520449]
- Abca1 has phospholipid transfer activity [PMID 15520449]
- Abca1 has phospholipid transfer activity; occurs in peritoneal macrophage [PMID 15520449]
- Abca1 has protein binding; input Nr1h2 [PMID 23931754]
- Abca1 has protein binding; input Apoa1 [PMID 16204232]
- Abca1 has protein binding; input Sptlc1 [PMID 8751592]
- Abca1 has protein binding; input Abca12 [PMID 23931754]
Other statements:
- Abca1 (located in Golgi apparatus) [PMID 10878804]
- Abca1 (located in external side of plasma membrane) [PMID 23931754]
- Abca1 (located in intracellular membrane-bounded organelle) [PMID 10878804]
- Abca1 (located in plasma membrane) [PMID 10878804]
- Abca1 (located in plasma membrane) [PMID 12869555]